Elp3: innate immunity interactions
Curated in InnateDB. Organism: Mus musculus.

- Elp3 interacts with Irf8 (physical association; Elp3 dna). chromatin immunoprecipitation array, macrophage, ascites, PMID 21731497